Kinase or kinase group: SRC (SRC proto-oncogene, non-receptor tyrosine kinase)
Organism: Homo sapiens
Source: Phospho.ELM

Substrates and sites (62):
- ADAM15 (ADAM metallopeptidase domain 15): Y715 LLVLVMLGASYWYRARLHQRL; Y735 LCQLKGPTCQYRAAQSGPSER; PMID 11741929
- ANXA1 (annexin A1): Y21 AWFIENEEQEYVQTVKSSKGG; PMID 2457390
- ANXA2 (annexin A2): Y24 EGDHSTPPSAYGSVKAYTNFD; PMID 2456953
- ARAF (A-Raf proto-oncogene, serine/threonine kinase): Y301 VKNLGYRDSGYYWEVPPSEVQ; Y302 KNLGYRDSGYYWEVPPSEVQL; PMID 9020159
- ARHGAP35 (Rho GTPase activating protein 35): Y1105 VKPRNEEENIYSVPHDSTQGK; PMID 9819392, 11309200
- ARRB1 (arrestin beta 1): Y54 DPEYLKERRVYVTLTCAFRYG; PMID 17456469
- BCAR1 (BCAR1 scaffold protein, Cas family member): Y653 FTSQDSPDGQYENSEGGWMED; PMID 11604500
- BDKRB2 (bradykinin receptor B2): Y177 RMRGVRWAKLYSLVIWGCTLL; Y347 KRFRKKSWEVYQGVCQKGGCR; PMID 16226010
- BMX (BMX non-receptor tyrosine kinase): Y566 GMTRYVLDDQYVSSVGTKFPV; PMID 10688651
- CAV1 (caveolin 1): Y14 GKYVDSEGHLYTVPIREQGNI; PMID 12921535
- CAV2 (caveolin 2): Y19 DVQLFMDDDSYSHHSGLEYAD; PMID 12091389
- CD33 (CD33 molecule): Y340 PTVEMDEELHYASLNFHGMNP; PMID 10887109
- CDC42 (cell division cycle 42): Y64 GLFDTAGQEDYDRLRPLSYPQ; PMID 14506284
- CDH2 (cadherin 2): Y852 AADNDPTAPPYDSLLVFDYEG; Y884 NSSSSGGEQDYDYLNDWGPRF; PMID 16371504
- CDKN1B (cyclin dependent kinase inhibitor 1B): Y74 FQNHKPLEGKYEWQEVEKGSL; Y88 EVEKGSLPEFYYRPPRPPKGA; Y89 VEKGSLPEFYYRPPRPPKGAC; PMID 17254967
- CLTC (clathrin heavy chain): Y1477 LNNLFITEEDYQALRTSIDAY; PMID 12237126
- CTNNB1 (catenin beta 1): Y86 QEQVADIDGQYAMTRAQRVRA; Y654 LHSRNEGVATYAAAVLFRMSE; PMID 11279024
- CTTN (cortactin): Y470 QGLAYATEAVYESAEAPGHYP; Y486 PGHYPAEDSTYDEYENDLGYT; PMID 9748248
- DAG1 (dystroglycan 1): Y892 NMTPYRSPPPYVPP; PMID 12795607
- EGFR (epidermal growth factor receptor): Y869 AKLLGAEEKEYHAEGGKVPIK; Y915 WELMTFGSKPYDGIPASEISS; Y944 PQPPICTIDVYMIMVKCWMID; Y1016 DMDDVVDADEYLIPQQGFFSS; Y1125 LNPAPSRDPHYQDPHSTAVGN; PMID 10075741, 11983694, 8845374
- ENO1 (enolase 1): Y44 AVPSGASTGIYEALELRDNDK; PMID 8578591
- ESR1 (estrogen receptor 1): Y537 SMKCKNVVPLYDLLLEMLDAH; PMID 7539106
- EZR (ezrin): Y478 TAPPPPPPPVYEPVSYHVQES; PMID 15623525
- GAST (gastrin): Y87 GPWLEEEEEAYGWMDFGRRSA; PMID 8578591
- GRB10 (growth factor receptor bound protein 10): Y67 NDMNASLESLYSACSMQSDTV; PMID 10871840
- GSN (gelsolin): Y465 SNKVPVDPATYGQFYGGDSYI; PMID 10210201
- HNRNPK (heterogeneous nuclear ribonucleoprotein K): Y230 GRAQPYDPNFYDETYDYGGFT; Y234 PYDPNFYDETYDYGGFTMMFD; Y236 DPNFYDETYDYGGFTMMFDDR; Y380 DYSYAGGRGSYGDLGGPIITT; PMID 12052863
- IGF1R (insulin like growth factor 1 receptor): Y1161 IGDFGMTRDIYETDYYRKGGK; Y1165 GMTRDIYETDYYRKGGKGLLP; Y1166 MTRDIYETDYYRKGGKGLLPV; PMID 8940173
- INPPL1 (inositol polyphosphate phosphatase like 1): Y986 PPKNSFNNPAYYVLEGVPHQL; Y987 PKNSFNNPAYYVLEGVPHQLL; PMID 12235291
- ITGB3 (integrin subunit beta 3): Y773 AKWDTANNPLYKEATSTFTNI; Y785 EATSTFTNITYRGT; PMID 15699036, 18398066, 8631894
- KCNA3 (potassium voltage-gated channel subfamily A member 3): Y135 IDIFSEEIRFYQLGEEAMEKF; Y447 RETEGEEQSQYMHVGSCQHLS; PMID 11812778
- KIT (KIT proto-oncogene, receptor tyrosine kinase): Y900 LSPEHAPAEMYDIMKTCWDAD; PMID 12878163
- LRP1 (LDL receptor related protein 1): Y4507 DKPTNFTNPVYATLYMGGHGS; PMID 12789267
- MPZL1 (myelin protein zero like 1): Y241 PSGSHQGPVIYAQLDHSGGHH; Y263 DKINKSESVVYADIRKN; PMID 11751924
- MUC1 (mucin 1, cell surface associated): Y1229 VPPSSTDRSPYEKVSAGNGGS; PMID 11152665
- NFKBIA (NFKB inhibitor alpha): Y42 SGLDSMKDEEYEQMVKELQEI; PMID 9792645
- P30443: Y344 RKSSDRKGGSYTQAASSDSAQ; PMID 6304688
- P36544: Y386 PPPASNGNLLYIGFRGLDGVH; Y442 DLAKILEEVRYIANRFRCQDE; PMID 16251431
- PAK2 (p21 (RAC1) activated kinase 2): Y130 PQAVLDVLKFYDSNTVKQKYL; PMID 12215529
- PDPK1 (3-phosphoinositide dependent protein kinase 1): Y9 MARTTSQLYDAVPIQSSVV; Y373 PAMSEDDEDCYGNYDNLLSQF; Y376 SEDDEDCYGNYDNLLSQFGCM; PMID 11481331
- PIK3R1 (phosphoinositide-3-kinase regulatory subunit 1): Y607 WLGNENTEDQYSLVEDDEDLP; PMID 8385099
- PLCG2 (phospholipase C gamma 2): Y753 YNMERDINSLYDVSRMYVDPS; Y759 INSLYDVSRMYVDPSEINPSM; PMID 11606584
- PLSCR1 (phospholipid scramblase 1): Y69 AGFPVPNQPVYNQPVYNQPVG; Y74 PNQPVYNQPVYNQPVGAAGVP; PMID 12871937
- PRKCI (protein kinase C iota): Y256 DLLRVIGRGSYAKVLLVRLKK; Y271 LVRLKKTDRIYAMKVVKKELV; Y325 TESRLFFVIEYVNGGDLMFHM; PMID 11713277
- PRKD1 (protein kinase D1): Y95 VDQKFPECGFYGMYDKILLFR; PMID 17804414
- PTK2 (protein tyrosine kinase 2): Y861 LQGPIGNQHIYQPVGKPDPAA; PMID 8941336, 11927607
- PTPN6 (protein tyrosine phosphatase non-receptor type 6): Y536 LQSQKGQESEYGNITYPPAMK; Y564 RTSSKHKEDVYENLHTKNKRE; PMID 14699166
- PXN (paxillin): Y40 PYSYPTGNHTYQEIAVPPPVP; Y88 HQQPQSSSPVYGSSAKTSSVS; PMID 11695992
- RACK1 (receptor for activated C kinase 1): Y228 LWDLNEGKHLYTLDGGDIINA; Y246 INALCFSPNRYWLCAATGPSI; PMID 12400005
- RAF1 (Raf-1 proto-oncogene, serine/threonine kinase): Y341 RPRGQRDSSYYWEIEASEVML; PMID 10205168
- RAPGEF1 (Rap guanine nucleotide exchange factor 1): Y504 QSTAPIPSVPYAPFAAILPFQ; PMID 15320955
- RGS16 (regulator of G protein signaling 16): Y168 KTRTLMEKDSYPRFLKSPAYR; Y177 SYPRFLKSPAYRDLAAQASAA; PMID 12588871
- RRAS (RAS related): Y66 SDYDPTIEDSYTKICSVDGIP; PMID 11682467
- SH3GL1 (SH3 domain containing GRB2 like 1, endophilin A2): Y315 PLDQPSCKALYDFEPENDGEL; PMID 16054026
- SPRY2 (sprouty RTK signaling antagonist 2): Y55 QIRAIRNTNEYTEGPTVVPRP; PMID 15564375
- SPTAN1 (spectrin alpha, non-erythrocytic 1): Y1176 EVQAVQQQEVYGMMPRDETDS; PMID 11971983
- SRC (SRC proto-oncogene, non-receptor tyrosine kinase): Y216 KIRKLDSGGFYITSRTQFNSL; Y338 LYAVVSEEPIYIVTEYMSKGS; Y419 GLARLIEDNEYTARQGAKFPI; PMID 12753909, 7578094, 11804588, 15489898
- STAT1 (signal transducer and activator of transcription 1): Y701 MELDGPKGTGYIKTELISVSE; PMID 14978237
- STAT5A (signal transducer and activator of transcription 5A): Y694 TPVLAKAVDGYVKPQIKQVVP; PMID 11641791
- STAT5B (signal transducer and activator of transcription 5B): Y679 VFPDRPKDEVYSKYYTPVPCE; PMID 12621061
- TERT (telomerase reverse transcriptase): Y707 VRAQDPPPELYFVKVDVTGAY; PMID 12808100
- WASF1 (WASP family member 1): Y125 KTLPIPLQETYDVCEQPPPLN; PMID 16317717
